Organism: Oceanicaulis alexandrii HTCC2633
Source: RegPrecise 3
Regulator type: RNA regulatory element
Size: 2 genes in 1 operons
Method: comparative genomics reconstruction; positions are relative to the first gene's start codon

Regulated operons:
- PF04237-thiC. Element: CGTCAGTTCCAAGGG... at -101 (score 50). Genes: PF04237 (OA2633_07209): Protein of unknown function DUF419; thiC (OA2633_07204): Thiamin biosynthesis protein ThiC.

Regulon: TPP regulon
Biological process: Thiamine biosynthesis
Effector: Thiamine pyrophosphate
Regulator family: RF00059
Regulog: TPP - Rhodobacterales
